SMPDL3B (Homo sapiens): relations recorded in Comparative Toxicogenomics Database
Gene-to-gene relations here were derived automatically, often by joining two papers through a shared chemical. They need not mean that one gene acts on the other.

SMPDL3B has its expression controlled by NOG [PMID 27188386]; TGFB1 [PMID 30165855].
SMPDL3B has its state changed by ADIPOQ [PMID 19081562, 27156127]; AKR1C3 [PMID 19010312, 20036328, 27156127]; BMP15 [PMID 22366471, 27156127]; BMP2 [PMID 23313114, 27156127]; CGA [PMID 19501113, 20378682, 22451503, 27156127]; CGB3 [PMID 8263139, 18191855, 19368227, 20130263, 22429990, 22461451 and 2 more]; CGB5 [PMID 8263139, 18191855, 19368227, 20130263, 22429990, 22461451 and 2 more]; CGB8 [PMID 8263139, 18191855, 19368227, 20130263, 22429990, 22461451 and 2 more]; COMT [PMID 15288375, 27156127]; CYP19A1 [PMID 9435150, 16024248, 16030167, 16054388, 16569475, 21259292 and 4 more]; CYP1A1 [PMID 27156127, 31374317]; CYP2C19 [PMID 9714305, 27156127]; ESR1 [PMID 16061840, 27156127]; ESRRA [PMID 20351196, 27156127]; FGF8 [PMID 27156127]; FGF9 [PMID 22798350, 27156127]; FSHB [PMID 8263139, 17028438, 18535249, 19081562, 19501113, 22067323 and 12 more]; GDF9 [PMID 22366471, 27156127]; HSD17B1 [PMID 16054388, 18855374, 27156127]; HSD17B12 [PMID 16166196, 17280614, 17641292, 27156127]; HSD17B2 [PMID 16054388, 27156127]; HSD17B4 [PMID 16054388, 27156127]; HSD17B7 [PMID 16054388, 27156127]; IGF1 [PMID 17656051, 19081562, 21239528, 21315524, 22798350, 23152920 and 2 more]; IGF2 [PMID 24055520, 27156127].
SMPDL3B has its state changed by LHB [PMID 8263139, 19394185, 23433069, 27156127]; NAMPT [PMID 23315983, 27156127]; PRL [PMID 2943108, 12650681, 27156127]; SULT1E1 [PMID 27156127]; TGFB1 [PMID 18635743, 27156127]; TNF [PMID 16030167, 27156127].
SMPDL3B is affected by 17beta-estradiol [PMID 27156127, 30165855]; Aflatoxin B2 alpha [PMID 30157460]; Arsenic [PMID 25304211]; CGP 52608 [PMID 28238834]; N(alpha)-methyl-L-tryptophan [PMID 31054353]; Resveratrol [PMID 23557933]; aflatoxin B1 [PMID 22100608]; all-trans-retinoic acid [PMID 33167477]; aristolochic acid A [PMID 33212167]; benzo[a]pyrene [PMID 27901495]; benzo[e]pyrene [PMID 30157460]; bis(2-ethylhexyl) phthalate [PMID 31163220]; cisplatin [PMID 27392435]; cyclosporin A [PMID 25270620, 27989131]; dorsomorphin [PMID 27188386]; entinostat [PMID 26272509, 27188386]; glycidyl methacrylate [PMID 36641056]; methapyrilene [PMID 30157460]; silicon dioxide [PMID 25895662]; sodium arsenite [PMID 29301061]; sulforaphane [PMID 31838189]; sunitinib [PMID 31533062]; triclosan [PMID 30510588].
SMPDL3B is in a complex with ESR1; RORA.